A pathway in Mus musculus.

Interactions:
- Diet -> ORGANIC Se (dashed line)
- Diet -> INORGANIC Se (dashed line)
- Selenate -> Selenite
- SeC -> SeMet
- SeMet -> MethylSelenol MeSeH (catalysed by Cystathionine g-lyase (Cth))
- MethylSelenol MeSeH -> H2Se
- H2Se -> MethylSelenol MeSeH
- H2Se -> SeC
- H2Se -> Sephs1
- Body proteins -> SeMet
- Selenate is linked to (TXNRD3, TXNRD2, TXNRD1)
- (TXNRD3, TXNRD2, TXNRD1) -> H2Se
- Sephs2 -> Selenophosphate
- Selenophosphate is linked to Sla (Sepsecs)
- Sla (Sepsecs) -> Selenocysteyl-tRNA sec
- Selenocysteyl-tRNA sec -> Secp43 (Trnau1ap)
- Sec tRNA[ser]sec -> Sars2
- Sars2 -> Seryl-tRNA[ser](sec)
- Seryl-tRNA[ser](sec) -> Pstk
- Pstk -> Phosphoseryl-tRNA[ser](sec)
- Phosphoseryl-tRNA[ser](sec) -> Sla (Sepsecs)
- eEFSec -> SBP2 (Secisbp2)
- SBP2 (Secisbp2) -> (Rpl30, eEFSec, SBP2 (Secisbp2))
- UGA -> Selenoproteins

Also drawn, without a connecting line: SeMet; Selenite; Scly; Sars (Sars1); SBP2 (Secisbp2); Nfe2l2; Sp1; Sp3; Pou2f1; Jun; Fos; p105 (Nfkb1); p65 (Rela); Crem; GPX2; TXNRD2; DIO2; SEPN1 (Selenon); SelI (Selenoi); GPX3; TXNRD3; DIO3; SelM (Selenom); SelO (Selenoo); GPX4; SelS (Selenos); SelT (Selenot); GPX6; SelV (Selenov); SelK (Selenok); Selenbp1; SepX1 (Msrb1); Selenbp1 (Selenbp2); SepW1 (Selenow); Fabp1

Genes and proteins (48): Selenos, Dio3, Cth, Selenoo, Txnrd3, Pstk, Selenbp2, Selenok, Msrb1, Dio1, Sp3, Rpl30, Eefsec, Gpx3, Gpx4, Scly, Txnrd2, Selenot, Secisbp2, Trnau1ap, Pou2f1, Sephs2, Sars2, Gpx6, Rela, Fabp1, Fos, Selenoi, Selenop, Sep15, Dio2, Selenoh, Sars1, Txnrd1, Sp1, Sepsecs, Sephs1, Crem, Gpx1, Selenom, Selenbp1, Selenow, Selenov, Nfe2l2, Gpx2, Jun, Nfkb1, Selenon

Metabolites: Selenate, Seryl-tRNA[ser](sec), Selenite, Phosphoseryl-tRNA[ser](sec), SeC, MethylSelenol MeSeH, Sec tRNA[ser]sec, SeMet, Selenocysteyl-tRNA sec, Selenophosphate, H2Se

Pathway name: Selenium metabolism / selenoproteins
Mus musculus pathway, WikiPathways WP108
Classified as: selenoamino acid metabolic pathway

Pathway describing the selenium metabolism and the related selenoproteins.

Diagram labels: methyl transferase; demethylation; GSH; TrX; SeC Biosynthesis; nucleus; SeC; Transcription Factors; coding region; Antioxidant; Redox; Thyroid hormone; Sec; Se transport; Protein folding; Unkown; Selenium binding proteins; Se = Selenium, SeMet = SelenoMethionine,; SeC = Selenocysteine, H2Se = Selenide,; GSH = Gluthatione, Trx = Thioredoxin
References:
- Kasaikina MV et al. (2012) Understanding selenoprotein function and regulation through the use of rodent models. Biochim Biophys Acta. PMID 22440326